Targeting smooth muscle cell phenotypic switching in vascular disease
Targeting smooth muscle cell phenotypic switching in vascular disease. Raja Chakraborty, et al. JVS Vasc Sci. 2021;2:79-94. PMC8489222, F2

Mechanisms of action of paclitaxel and rapamycin in vascular smooth muscle cells (VSMC). A, Paclitaxel stabilizes microtubules, inducing cytostatic G1 cell cycle arrest and inhibiting VSMC and migration. B, Rapamycin binds to FKBP12 and inhibits mechanistic target of rapamycin complex 1 (mTORC1), inhibiting phosphorylation of S6 kinase and 4E-BP1, regulating protein, and extracellular matrix (ECM) synthesis. The inhibition of mTORC1 relieves negative feedback inhibition of IRS1, resulting in an activation of the PI3K/AKT2 pathway and AKT2-mediated prosurvival and transcriptional signaling (GATA6, FOXOs), which influences contractile and cell cycle gene expression. Rapamycin also induces TET methylcytosine dioxygenase 2 (TET2), promoting DNA and histone modifications, opening chromatin at key contractile gene promoters, but repressing chromatin at synthetic genes.

Text mining of the figure suggests these Homo sapiens genes: TET2, SRF, MYOCD, IRS1, AKT2, GATA6
